Formaldehyde assimilation via serine pathway: steps and enzymes across species

Class: One-carbon metabolism. Curated in 3 organisms.

Members:
- Glycerate dehydrogenase (EC 1.1.1.29), 2 proteins: (R)-glycerate + NAD(+) = 3-hydroxypyruvate + NADH + H(+)
- Serine--glyoxylate aminotransferase (EC 2.6.1.45), 2 proteins: glyoxylate + L-serine = 3-hydroxypyruvate + glycine
- Isocitrate lyase (EC 4.1.3.1), 1 protein: D-threo-isocitrate = glyoxylate + succinate
- Methenyltetrahydrofolate cyclohydrolase (EC 3.5.4.9), 1 protein: (6R)-5,10-methenyltetrahydrofolate + H2O = (6R)-10-formyltetrahydrofolate + H(+)
- Malate--CoA ligase subunit beta (EC 6.2.1.9), 1 protein: (S)-malate + ATP + CoA = (S)-malyl-CoA + ADP + phosphate
- Malate--CoA ligase subunit alpha (EC 6.2.1.9), 1 protein: (S)-malate + ATP + CoA = (S)-malyl-CoA + ADP + phosphate
- Probable malate--CoA ligase subunit beta (EC 6.2.1.9), 1 protein: (S)-malate + ATP + CoA = (S)-malyl-CoA + ADP + phosphate
